EC 3.4.22.54: calpain-3 (BRENDA) (part 3 of 3)
Reaction: broad endopeptidase activity

Post-translational modification:
- proteolytic modification (P94 insertion sequence 1 is a propeptide that must be autoproteolytically cleaved to provide access of substrates and inhibitors to the enzyme's active site); Homo sapiens [Garcia Diaz 2006]
- proteolytic modification (insertion sequence 1 of muscle-specific calpain acts as an internal propeptide. Autoproteolysis serves to remove insertion sequence 1, making the active site available for hydrolysis of exogenous substrates and accessible to inhibitors); Homo sapiens [Diaz 2004]
- proteolytic modification (insertion sequence IS1 interrupts the protease core and must be cleaved for activation and substrate binding); Homo sapiens [Ye 2018]

Variants:
- DNA mutation 1538+225G>T and DNA mutation 2443-103G>C, influence on meat tenderness estimated; Bos taurus [Barendse 2008]
- DNA mutations 11818T>A and 12814T>G result in higher body weight and influence breast and leg muscle percentage and carcass weight; Gallus gallus [Zhang 2009]
- a small in-frame deletion within the protease domain of muscle-specific calpain, p94 causes early-onset limb-girdle muscular dystrophy 2A; Homo sapiens [Haeffner 1998]
- genetic features of 7 patients with limb-girdle muscular dystrophy type 2A from three Japanese families. In two families, an identical G to C mutation at position 1080 the in calpain 3 gene is identified, and a frameshift mutation 1796insA is found in the third family. The former mutation results in a W360R substitution in the proteolytic site of calpain 3, and the latter in a deletion of the Ca2+-binding domain; Homo sapiens [Kawai 1998]
- identification of 105 different mutations in calpain 3 gene of patients with limb-girdle muscular dystrophy type 2A. The most frequent mutation is 2362AG->TCATCT (exon 22), which is present in 30.7% of the chromosomes analysed. Other recurrent mutations described are N50S,550DELTA1, G222R, IVS6-1G->A, A483D, IVS17 + 1G->T, 2069-2070DELTAAC, R748Q and R748X, each of which are found in more than 5 chromosomes (of 146). Genotype-phenotype correlation; Homo sapiens [Saenz 2005]
- limb-girdle muscular dystrophy: epidemiological study in Guipuzcoa, a small mountainous Basque province in northern Spain, finds the highest prevalence rate of LGMD described so far, 69 per million. Genetic studies demonstrates that 38 cases correspond to the LGMD2A type, due to calpain-3 gene mutations. The particular calpain-3 mutation predominant in Basque chromosomes, exon 22, 2362AGtoTCATCT, has only been rarely found in the rest of the world; Homo sapiens [Urtasun 1998]
- mutations result in limb girdle muscular dystrophy type 2A; Mus musculus [Beckmann 2008]
- the C-terminally truncated form of the enzyme that comprises the protease core, domains I and II, alone with its insertion sequence, IS1, and N-terminal leader sequence, NS. This 47000 Da p94I-II minicalpain is stable during purification; Homo sapiens [Rey 2002]
- two siblings originating from Reunion Island are affected by a limb-girdle muscular dystrophy type 2A and carry the same two mutations in the calpain gene: 946-1 AGtoAA, affecting a splice site, and S744G. They demonstrate the clinical variability possible with calpain-3 mutations; Homo sapiens [Penisson-Besnier 1998]
- A101K (limb-girdle muscular dystrophy 2A); Homo sapiens [Blazquez 2008]
- A489W (limb-girdle muscular dystrophy 2A); Homo sapiens [Blazquez 2008]
- A490W (limb-girdle muscular dystrophy 2A); Homo sapiens [Blazquez 2008]
- A748Q (limb-girdle muscular dystrophy 2A); Homo sapiens [Blazquez 2008]
- A788S (limb-girdle muscular dystrophy 2A); Homo sapiens [Blazquez 2008]
- C129S (inactive); Mus musculus, Homo sapiens [Kramerova 2009, Laure 2010, de Morree 2010, Charton 2015, Ermolova 2015]
- C129S (inactive mutant enzyme); Homo sapiens [Michel 2016]
- C129S (it is difficult to efficiently express the mutant enzyme C129S); Rattus norvegicus [Guyon 2003]
- C129S (protease-inactive mutant form); Rattus norvegicus [Ono 2010]
- C129S (proteolytically inactive); Mus musculus [Kramerova 2008]
- D268A (limb-girdle muscular dystrophy 2A); Homo sapiens [Blazquez 2008]
- D665LfsX18 (limb-girdle muscular dystrophy 2A); Homo sapiens [Blazquez 2008]
- E206K (limb-girdle muscular dystrophy 2A); Homo sapiens [Blazquez 2008]
- F167AfsX29 (limb-girdle muscular dystrophy 2A); Homo sapiens [Blazquez 2008]
- G222A (limb-girdle muscular dystrophy 2A); Homo sapiens [Blazquez 2008]
- G691WfsX7 (limb-girdle muscular dystrophy 2A); Homo sapiens [Blazquez 2008]
- H690RfsX9 (limb-girdle muscular dystrophy 2A); Homo sapiens [Blazquez 2008]
- K254del (limb-girdle muscular dystrophy 2A); Homo sapiens [Blazquez 2008]
- K254E (limb-girdle muscular dystrophy 2A); Homo sapiens [Blazquez 2008]
- K595VfsX70 (limb-girdle muscular dystrophy 2A); Homo sapiens [Blazquez 2008]
- K729VfsX21 (limb-girdle muscular dystrophy 2A); Homo sapiens [Blazquez 2008]
- L212SfsX8 (limb-girdle muscular dystrophy 2A); Homo sapiens [Blazquez 2008]
- M18R (influence on meat tenderness estimated); Bos taurus [Barendse 2008]
- N358D (activity-attenuated mutant, in contrast to wild type, which autolyses quickly in the absence of Ca2+, the mutant N358D expressed in Sf-9 cells can be partially purified, N358D is very unstable in solutions with high salt concentrations, autolysis of N358D is NaCl-dependent); Rattus norvegicus [Ono 2010]
- P637HfsX25 (limb-girdle muscular dystrophy 2A); Homo sapiens [Blazquez 2008]
- Q142X (limb-girdle muscular dystrophy 2A); Homo sapiens [Blazquez 2008]
- Q565P (limb-girdle muscular dystrophy 2A); Homo sapiens [Blazquez 2008]
- R437C (limb-girdle muscular dystrophy 2A); Homo sapiens [Blazquez 2008]
- R490Q (limb-girdle muscular dystrophy 2A); Homo sapiens [Blazquez 2008]
- R572T (limb-girdle muscular dystrophy 2A); Homo sapiens [Blazquez 2008]
- R748Q (limb-girdle muscular dystrophy 2A); Homo sapiens [Blazquez 2008]
- R788SfsX14 (limb-girdle muscular dystrophy 2A); Homo sapiens [Blazquez 2008]
- S260F (limb-girdle muscular dystrophy 2A); Homo sapiens [Blazquez 2008]
- S479G (limb-girdle muscular dystrophy 2A); Homo sapiens [Blazquez 2008]
- T139I (limb-girdle muscular dystrophy 2A); Homo sapiens [Blazquez 2008]
- W99R/I135T/K347E/F779L (mutant enzyme form does not autolyze and does not cleave filamin C); Rattus norvegicus [Guyon 2003]

Subunits:
- x * 94000, SDS-PAGE; Homo sapiens, Rattus norvegicus [Murphy 2006]
- x * 94000, full-length enzyme, SDS-PAGE; Mus musculus [Ermolova 2015]
- x * 94084, calculation from nucleotide sequence; Rattus norvegicus [Sorimachi H.; Imajoh-Ohmi S.; Emori Y.; Kawasaki H.; Ohno S.; Minami Y.; Suzuki K. 1989]
- dimer (recombinantly expressed domain IV of calpain 3 (p94) is a stable dimer in solution); Homo sapiens [Ravulapalli 2005]
- homodimer; Mus musculus, Homo sapiens [Beckmann 2008, Ye 2018]
- homodimer (Ca2+-bound); Homo sapiens [Garnham 2009]
- homodimer (calpain 3 domain IV is a homodimer, 2 * 22000, SDS-PAGE); Homo sapiens [Ravulapalli 2009]

Molecular weight:
- 22000 Da (calpain 3 domain IV is a homodimer, 2 * 22000, SDS-PAGE); Homo sapiens [Ravulapalli 2009]
- 43580 Da (recombinantly expressed domain IV of calpain 3 (p94), equilibrium sedimentation); Homo sapiens [Ravulapalli 2005]
- 44000 Da (recombinantly expressed domain IV of calpain 3 (p94), sedimentation velocity analysis); Homo sapiens [Ravulapalli 2005]
- 55000 Da (full-length CAPN3 undergoes almost complete autolysis and runs as a 55 kDa band, SDS-PAGE); Mus musculus [Kramerova 2009]
- 65900 Da (calculated from amino acid sequence); Nephrops norvegicus [Gornik 2010]
- 84000 Da (full-length splice variant Mp84, SDS-PAGE); Homo sapiens [Moretti 2009]
- 94000 Da; Homo sapiens [Duguez 2006]
- 94000 Da (Western blot); Rattus norvegicus [Murphy 2009]
- 94000 Da (full-length, unautolyzed form of calpain-3,SDS-PAGE); Rattus norvegicus [Murphy 2009]
- 94000 Da (x * 94000, SDS-PAGE); Homo sapiens, Rattus norvegicus [Murphy 2006]
- 94000 Da (x * 94000, full-length enzyme, SDS-PAGE); Mus musculus [Ermolova 2015]
- 94084 Da (x * 94084, calculation from nucleotide sequence); Rattus norvegicus [Sorimachi H.; Imajoh-Ohmi S.; Emori Y.; Kawasaki H.; Ohno S.; Minami Y.; Suzuki K. 1989]

pH optimum:
- 7.1; Rattus norvegicus [Murphy 2009]

pI:
- 5.2 (calculated from amino acid sequence); Nephrops norvegicus [Gornik 2010]

Stability:
- 15% autolysis after 1 min exposure to 0.0025 mM Ca2+; Homo sapiens [Murphy 2006]
- autodigestion with 50% loss of total activity after exposure to 0.1 mM Ca2+; Homo sapiens [de Tullio 2003]
- calpain-3 undergoes extremely rapid and exhaustive autolysis. Autolyzed fragments spontaneously associate each other to reconstitute the proteolytic activity. These unique properties of CAPN3 are dependent on IS1 and IS2, two CAPN3-characterizing sequences that do not exist in other calpains or any other proteases. Amino acid sequence alignment of representative vertebrate CAPN3s are carried out; Homo sapiens [Ono 2015]
- enzyme is not autolyzed with exhaustive exercise in humans; Homo sapiens, Rattus norvegicus [Murphy 2006]
- isolation of the intact 94000 Da enzyme is difficult to achieve due to its rapid autolysis. The C-terminally truncated form of the enzyme that comprises the protease core, domains I and II, alone with its insertion sequence, IS1, and N-terminal leader sequence, NS. This 47000 Da p94I-II minicalpain is stable during purification. In the presence of Ca2+, p94I-II cleaves itself within the NS and IS1 sequences. Autolysis is an intramolecular event; Homo sapiens [Rey 2002]
- no autolysis after 1 min exposure to 0.0025 mM Ca2+; Rattus norvegicus [Murphy 2006]
- rapid autodigestion; Homo sapiens [Jia 2001]
- the enzyme undergoes extremely rapid and exhaustive autodegradation; Homo sapiens [Ono 2016]
- up to 60 min, in presence of 200 nM Ca2+, no spontaneous autolysation; Rattus norvegicus [Murphy 2009]

Crystal structure:
- hanging-drop vapor diffusion method at 22°C, structures of calpain-3 Protease core mutant-C129S, calpain-3 protease core in complex with E-64, calpain-3 protease core in complex with leupeptin; Homo sapiens [Ye 2018]
- model of calpain 3 by crystal structures of human calpain2 and calpastatin-inhibited rat calpain2; Homo sapiens [Garnham 2009]

Cloning:
- cloning of human full-length CDSs in BD Creator(TM) system donor vector; Homo sapiens [Boeckmann 2003]
- COS-7 cells are transfected with C3 construct ssubcloned into pcDNA 3.1 and/or a C-terminal human FLNC construct subcloned into pCMV Tag2B; Rattus norvegicus [Guyon 2003]
- expressed in NIH-3T3 fibroblasts; Homo sapiens [Laure 2010]
- expression in COS-7 cells; Homo sapiens, Mus musculus [Hayashi 2008, Ojima 2007]
- expression in Eschericia coli; Mus musculus [Kramerova 2008]
- expression of domain IV in Escherichia coli BL21 (DE3); Homo sapiens [Ravulapalli 2005]
- isoforms; Macaca fascicularis [Nakajima 2001]
- skeletal muscle enzyme; Sus scrofa [Boeckmann 2003]
- the C-terminally truncated form of the enzyme that comprises the protease cor, domains I and II, alone with its insertion sequence, IS1, and N-terminal leader sequence, NS is expressed in Escherichia coli BL21(DE3); Homo sapiens [Rey 2002]
- the His6-tagged PEF domain of calpain 3 coexpressed with the PEF domain of the small subunit that has been tagged with an antifreeze protein is expressed in Escherichia coli BL21(DE3) cells; Homo sapiens [Ravulapalli 2009]

Purification:
- DEAE-Toyopearl column chromatography; Rattus norvegicus [Ono 2010]
- Ni-NTA column chromatography; Homo sapiens [Ravulapalli 2009]
- recombinant; Homo sapiens [Garcia Diaz 2006]
- recombinantly expressed domain IV; Homo sapiens [Ravulapalli 2005]

Names used:
- C3DIV; Homo sapiens [Ravulapalli 2009]
- calcium-activated neutral proteinase 3; Mus musculus [Cohen 2006]
- Calp3; Homo sapiens [Charlton 2009]
- calpain 3; Mus musculus, Homo sapiens, Bos taurus, Sus scrofa, Rattus norvegicus [Cohen 2006, Garnham 2009, Barendse 2008, Vissing 2008, Blazquez 2008, Beckmann 2008, Moretti 2009, Ravulapalli 2009, Kramerova 2009, Dayanithi 2009, Mora 2009, Stuelsatz 2010, Ono 2010, Charlton 2009, Laure 2010, de Morree 2010, Charton 2015, Ermolova 2015, Pistoni 2013]
- calpain 3 (p94); Homo sapiens [Ravulapalli 2005]
- calpain 3 domain IV; Homo sapiens [Ravulapalli 2009]
- calpain 3/p94; Homo sapiens [Garcia Diaz 2006]
- calpain L3; Mus musculus [Cohen 2006]
- calpain M (an arthropod M-class calpain homologue to Homarus americanus muscle-specific calpain M); Nephrops norvegicus [Gornik 2010]
- calpain p94; Homo sapiens, Mus musculus [Ravulapalli 2005, Cohen 2006]
- calpain-3; Homo sapiens, Rattus norvegicus, Mus musculus [Murphy 2006, Fanin 2007, Kramerova 2008, Murphy 2009]
- calpain3; Gallus gallus, Bos taurus [Zhang 2009, Roperto 2010]
- CANP 3; Mus musculus [Cohen 2006]
- CAPN3; Mus musculus, Homo sapiens, Gallus gallus, Bos taurus [Kramerova 2006, Cohen 2006, Benayoun 2007, Huang 2008, Zhang 2009, Barendse 2008, Kramerova 2008, Blazquez 2008, Beckmann 2008, Kramerova 2009, Charlton 2009, Roperto 2010, de Morree 2010, Charton 2015, Ermolova 2015, Pistoni 2013, Ono 2016, Ono 2015, Michel 2016]
- MP78 (splicing variant); Homo sapiens [Moretti 2009]
- Mp84 (splicing variant); Homo sapiens [Moretti 2009]
- muscle calpain; Mus musculus [Cohen 2006]
- muscle-specific calcium-activated neutral protease 3; Mus musculus [Cohen 2006]
- muscle-specific calpain; Homo sapiens [Diaz 2004]
- p94; Homo sapiens, Mus musculus, Gallus gallus, Rattus norvegicus [Garcia Diaz 2006, Diaz 2004, Cohen 2006, Zhang 2009, Murphy 2009, Blazquez 2008, Moretti 2009, Ravulapalli 2009, Ono 2010, Ono 2016]
- p94/calpain 3; Mus musculus, Homo sapiens [Ono 2004, Ono 2007, Hayashi 2008, Ojima 2007]
- skeletal muscle-specific calpain; Mus musculus [Ono 2004]

References:
[Boeckmann 2003] Boeckmann, B.; Bairoch, A.; Apweiler, R.; Blatter, M.C.; Estreicher, A.; Gasteiger, E.; Martin M.J.; Michoud, K.; O'Donovan, C.; Phan, I.; Pilbout, S.; Schneider, M. The SWISS-PROT protein knowledgebase and its supplement TrEMBL (2003), Nucleic Acids Res., 31, 365-370.
[Nakajima 2001] Nakajima, T.; Fukiage, C.; Azuma, M.; Ma, H.; Shearer, T.R. Different expression patterns for ubiquitous calpains and Capn3 splice variants in monkey ocular tissues (2001), Biochim. Biophys. Acta, 1519, 55-64.
[Sorimachi H.; Imajoh-Ohmi S.; Emori Y.; Kawasaki H.; Ohno S.; Minami Y.; Suzuki K. 1989] Sorimachi H.; Imajoh-Ohmi S.; Emori Y.; Kawasaki H.; Ohno S.; Minami Y.; Suzuki K. Molecular cloning of a novel mammalian calcium-dependent protease distinct from both m- and mu-types. Specific expression of the mRNA in skeletal muscle (1989), J. Biol. Chem., 264, 20106-20111.
[Urtasun 1998] Urtasun, M.; Saenz, A.; Roudaut, C.; et al. Limb-girdle muscular dystrophy in Guipuzcoa (Basque Country, Spain) (1998), Brain, 121, 1735-1747.
[Haeffner 1998] Haeffner, K.; Speer, A.; Huebner, C.; Voit, T.; Oexle, K. A small in-frame deletion within the protease domain of muscle-specific calpain, p94 causes early-onset limb-girdle muscular dystrophy 2A (1998), Hum. Mutat., 1, S298-S300.
[Penisson-Besnier 1998] Penisson-Besnier, I.; Richard, I.; Dubas, F.; Beckmann, J.S.; Fardeau, M. Pseudometabolic expression and phenotypic variability of calpain deficiency in two siblings (1998), Muscle Nerve, 21, 1078-1080.
[Kawai 1998] Kawai, H.; Akaike, M.; Kunishige, M.; et al. Clinical, pathological, and genetic features of limb-girdle muscular dystrophy type 2A with new calpain 3 gene mutations in seven patients from three Japanese families (1998), Muscle Nerve, 21, 1493-1501.
[de Tullio 2003] de Tullio, R.; Stifanese, R.; Salamino, F.; Pontremoli, S.; Melloni, E. Characterization of a new p94-like calpain form in human lymphocytes (2003), Biochem. J., 375, 689-696.
[Guyon 2003] Guyon, J.R.; Kudryashova, E.; Potts, A.; Dalkilic, I.; Brosius, M.A.; Thompson, T.G.; Beckmann, J.S.; Kunkel, L.M.; Spencer, M.J. Calpain 3 cleaves filamin C and regulates its ability to interact with gamma- and delta-sarcoglycans (2003), Muscle Nerve, 28, 472-483.
[Jia 2001] Jia, Z.; Petrounevitch, V.; Wong, A.; Moldoveanu, T.; Davies, P.L.; Elce, J.S.; Beckmann, J.S. Mutations in calpain 3 associated with limb girdle muscular dystrophy: analysis by molecular modeling and by mutation in m-calpain (2001), Biophys. J., 80, 2590-2596.
[Rey 2002] Rey, M.A.; Davies, P.L. The protease core of the muscle-specific calpain, p94, undergoes Ca2+-dependent intramolecular autolysis (2002), FEBS Lett., 532, 401-406.
[Murphy 2006] Murphy, R.M.; Snow, R.J.; Lamb, G.D. m-Calpain and calpain-3 are not autolyzed with exhaustive exercise in humans (2006), Am. J. Physiol., 290, C116-C122.
[Ravulapalli 2005] Ravulapalli, R.; Diaz, B.G.; Campbell, R.L.; Davies, P.L. Homodimerization of calpain 3 penta-EF-hand domain (2005), Biochem. J., 388, 585-591.
[Garcia Diaz 2006] Garcia Diaz, B.E.; Gauthier, S.; Davies, P.L. Ca2+ dependency of calpain 3 (p84) activation (2006), Biochemistry, 45, 3714-3722.
[Saenz 2005] Saenz, A.; Leturcq, F.; et.al. LGMD2A: genotype-phenotype correlations based on a large mutational survey on the calpain 3 gene (2005), Brain, 128, 732-742.
[Duguez 2006] Duguez, S.; Bartoli, M.; Richard, I. Calpain 3: a key regulator of the sarcomere? (2006), FEBS J., 273, 3427-3436.
[Ono 2004] Ono, Y.; Kakinuma, K.; Torii, F.; Irie, A.; Nakagawa, K.; Labeit, S.; Abe, K.; Suzuki, K.; Sorimachi, H. Possible regulation of the conventional calpain system by skeletal muscle-specific calpain, p94/calpain 3 (2004), J. Biol. Chem., 279, 2761-2771.
[Diaz 2004] Diaz, B.G.; Moldoveanu, T.; Kuiper, M.J.; Campbell, R.L.; Davies, P.L. Insertion sequence 1 of muscle-specific calpain p94, acts as an internal propeptide (2004), J. Biol. Chem., 279, 27656-27666.
[Fanin 2007] Fanin, M.; Nascimbeni, A.C.; Angelini, C. Screening of calpain-3 autolytic activity in LGMD muscle: a functional map of CAPN3 gene mutations (2007), J. Med. Genet., 44, 38-43.
[Kramerova 2006] Kramerova, I.; Kudryashova, E.; Wu, B.; Spencer, M.J. Regulation of the M-cadherin-beta-catenin complex by calpain 3 during terminal stages of myogenic differentiation (2006), Mol. Cell. Biol., 26, 8437-8447.
[Cohen 2006] Cohen, N.; Kudryashova, E.; Kramerova, I.; Anderson, L.V.; Beckmann, J.S.; Bushby, K.; Spencer, M.J. Identification of putative in vivo substrates of calpain 3 by comparative proteomics of overexpressing transgenic and nontransgenic mice (2006), Proteomics, 6, 6075-6084.
[Ono 2007] Ono, Y.; Hayashi, C.; Doi, N.; Kitamura, F.; Shindo, M.; Kudo, K.; Tsubata, T.; Yanagida, M.; Sorimachi, H. Comprehensive survey of p94/calpain 3 substrates by comparative proteomics - possible regulation of protein synthesis by p94 (2007), Biotechnol. J., 2, 565-576.
[Benayoun 2007] Benayoun, B.; Baghdiguian, S.; Lajmanovich, A.; Bartoli, M.; Daniele, N.; Gicquel, E.; Bourg, N.; Raynaud, F.; Pasquier, M.A.; Suel, L.; Lochmuller, H.; Lefranc, G.; Richard, I. NF-{kappa}B-dependent expression of the antiapoptotic factor c-FLIP is regulated by calpain 3, the protein involved in limb-girdle muscular dystrophy type 2A (2007), FASEB J., 22, 1521-1529.
[Huang 2008] Huang, Y.; de Morree, A.; van Remoortere, A.; Bushby, K.; Frants, R.R.; den Dunnen, J.; van der Maarel, S.M. Calpain 3 is a modulator of the dysferlin protein complex in skeletal muscle (2008), Hum. Mol. Genet., 17, 1855-1866.
[Hayashi 2008] Hayashi, C.; Ono, Y.; Doi, N.; Kitamura, F.; Tagami, M.; Mineki, R.; Arai, T.; Taguchi, H.; Yanagida, M.; Hirner, S.; Labeit, D.; Labeit, S.; Sorimachi, H. Multiple molecular interactions implicate connectin/titin N2A region as a modulating scaffold for p94/calpain 3 activity in skeletal muscle (2008), J. Biol. Chem., 23, 14801-14814.
[Ojima 2007] Ojima, K.; Ono, Y.; Doi, N.; Yoshioka, K.; Kawabata, Y.; Labeit, S.; Sorimachi, H. Myogenic stage, sarcomere length, and protease activity modulate localization of muscle-specific calpain (2007), J. Biol. Chem., 282, 14493-14504.
[Garnham 2009] Garnham, C.; Hanna, R.; Chou, J.; Low, K.; Gourlay, K.; Campbell, R.; Beckmann, J.; Davies, P. Limb-girdle muscular dystrophy type 2A can result from accelerated autoproteolytic inactivation of calpain 3 (2009), Biochemistry, 48, 3457-3467.
[Zhang 2009] Zhang, Z.R.; Liu, Y.P.; Yao, Y.G.; Jiang, X.S.; Du, H.R.; Zhu, Q. Identification and association of the single nucleotide polymorphisms in calpain3 (CAPN3) gene with carcass traits in chickens (2009), BMC Genet., 10, 10.
[Barendse 2008] Barendse, W.; Harrison, B.E.; Bunch, R.J.; Thomas, M.B. Variation at the Calpain 3 gene is associated with meat tenderness in zebu and composite breeds of cattle (2008), BMC Genet., 9, 41.
[Vissing 2008] Vissing, K.; Overgaard, K.; Nedergaard, A.; Fredsted, A.; Schjerling, P. Effects of concentric and repeated eccentric exercise on muscle damage and calpain-calpastatin gene expression in human skeletal muscle (2008), Eur. J. Appl. Physiol., 103, 323-332.
[Kramerova 2008] Kramerova, I.; Kudryashova, E.; Wu, B.; Ottenheijm, C.; Granzier, H.; Spencer, M.J. Novel role of calpain-3 in the triad-associated protein complex regulating calcium release in skeletal muscle (2008), Hum. Mol. Genet., 17, 3271-3280.
[Murphy 2009] Murphy, R.M.; Lamb, G.D. Endogenous calpain-3 activation is primarily governed by small increases in resting cytoplasmic [Ca2+] and is not dependent on stretch (2009), J. Biol. Chem., 284, 7811-7819.
[Blazquez 2008] Blazquez, L.; Azpitarte, M.; Saenz, A.; Goicoechea, M.; Otaegui, D.; Ferrer, X.; Illa, I.; Gutierrez-Rivas, E.; Vilchez, J.J.; Lopez de Munain, A. Characterization of novel CAPN3 isoforms in white blood cells: an alternative approach for limb-girdle muscular dystrophy 2A diagnosis (2008), Neurogenetics, 9, 173-182.
[Beckmann 2008] Beckmann, J.S.; Spencer, M. Calpain 3, the "gatekeeper" of proper sarcomere assembly, turnover and maintenance (2008), Neuromuscul. Disord., 18, 913-921.
[Moretti 2009] Moretti, D.; Del Bello, B.; Cosci, E.; Biagioli, M.; Miracco, C.; Maellaro, E. Novel variants of muscle calpain 3 identified in human melanoma cells: cisplatin-induced changes in vitro and differential expression in melanocytic lesions (2009), Carcinogenesis, 30, 960-967.
[Ravulapalli 2009] Ravulapalli, R.; Campbell, R.L.; Gauthier, S.Y.; Dhe-Paganon, S.; Davies, P.L. Distinguishing between calpain heterodimerization and homodimerization (2009), FEBS J., 276, 973-982.
[Kramerova 2009] Kramerova, I.; Kudryashova, E.; Wu, B.; Germain, S.; Vandenborne, K.; Romain, N.; Haller, R.G.; Verity, M.A.; Spencer, M.J. Mitochondrial abnormalities, energy deficit and oxidative stress are features of calpain 3 deficiency in skeletal muscle (2009), Hum. Mol. Genet., 18, 3194-3205.
[Dayanithi 2009] Dayanithi, G.; Richard, I.; Viero, C.; Mazuc, E.; Mallie, S.; Valmier, J.; Bourg, N.; Herasse, M.; Marty, I.; Lefranc, G.; Mangeat, P.; Baghdiguian, S. Alteration of sarcoplasmic reticulum ca release in skeletal muscle from calpain 3-deficient mice (2009), Int. J. Cell Biol., 2009, 340346.
[Mora 2009] Mora, L.; Sentandreu, M.A.; Koistinen, K.M.; Fraser, P.D.; Toldra, F.; Bramley, P.M. Naturally generated small peptides derived from myofibrillar proteins in Serrano dry-cured ham (2009), J. Agric. Food Chem., 57, 3228-3234.
[Stuelsatz 2010] Stuelsatz, P.; Pouzoulet, F.; Lamarre, Y.; Dargelos, E.; Poussard, S.; Leibovitch, S.; Cottin, P.; Veschambre, P. Down-regulation of MyoD by calpain 3 promotes generation of reserve cells in C2C12 myoblasts (2010), J. Biol. Chem., 285, 12670-12683.
[Ono 2010] Ono, Y.; Ojima, K.; Torii, F.; Takaya, E.; Doi, N.; Nakagawa, K.; Hata, S.; Abe, K.; Sorimachi, H. Skeletal muscle-specific calpain is an intracellular Na+-dependent protease (2010), J. Biol. Chem., 285, 22986-22998.
[Gornik 2010] Gornik, S.G.; Westrop, G.D.; Coombs, G.H.; Neil, D.M. Molecular cloning and localization of a calpain-like protease from the abdominal muscle of Norway lobster Nephrops norvegicus (2010), Mol. Biol. Rep., 37, 2009-2019.
[Charlton 2009] Charlton, R.; Henderson, M.; Richards, J.; Hudson, J.; Straub, V.; Bushby, K.; Barresi, R. Immunohistochemical analysis of calpain 3: advantages and limitations in diagnosing LGMD2A (2009), Neuromuscul. Disord., 19, 449-457.
[Laure 2010] Laure, L.; Daniele, N.; Suel, L.; Marchand, S.; Aubert, S.; Bourg, N.; Roudaut, C.; Duguez, S.; Bartoli, M.; Richard, I. A new pathway encompassing calpain 3 and its newly identified substrate cardiac ankyrin repeat protein is involved in the regulation of the nuclear factor-?B pathway in skeletal muscle (2010), FEBS J., 277, 4322-4337.
[Roperto 2010] Roperto, S.; De Tullio, R.; Raso, C.; Stifanese, R.; Russo, V.; Gaspari, M.; Borzacchiello, G.; Averna, M.; Paciello, O.; Cuda, G.; Roperto, F. Calpain3 is expressed in a proteolitically active form in papillomavirus-associated urothelial tumors of the urinary bladder in cattle (2010), PLoS ONE, 5, e10299.
[de Morree 2010] de Morree, A.; Lutje Hulsik, D.; Impagliazzo, A.; van Haagen, H.H.; de Galan, P.; van Remoortere, A.; t Hoen, P.A.; van Ommen, G.B.; Frants, R.R.; van der Maarel, S.M. Calpain 3 is a rapid-action, unidirectional proteolytic switch central to muscle remodeling (2010), PLoS ONE, 5, e11940.
[Charton 2015] Charton, K.; Sarparanta, J.; Vihola, A.; Milic, A.; Jonson, P.H.; Suel, L.; Luque, H.; Boumela, I.; Richard, I.; Udd, B. CAPN3-mediated processing of C-terminal titin replaced by pathological cleavage in titinopathy (2015), Hum. Mol. Genet., 24, 3718-3731.
[Ermolova 2015] Ermolova, N.; Kramerova, I.; Spencer, M.J. Autolytic activation of calpain 3 proteinase is facilitated by calmodulin protein (2015), J. Biol. Chem., 290, 996-1004.
[Pistoni 2013] Pistoni, M.; Shiue, L.; Cline, M.S.; Bortolanza, S.; Neguembor, M.V.; Xynos, A.; Ares, M.; Gabellini, D. Rbfox1 downregulation and altered calpain 3 splicing by FRG1 in a mouse model of facioscapulohumeral muscular dystrophy (FSHD) (2013), PLoS Genet., 9, e1003186.
[Ono 2016] Ono, Y.; Ojima, K.; Shinkai-Ouchi, F.; Hata, S.; Sorimachi, H. An eccentric calpain, CAPN3/p94/calpain-3 (2016), Biochimie, 122, 169-187 .
[Ono 2015] Ono, Y.; Sorimachi, H. Amino acid sequence alignment of vertebrate CAPN3/calpain-3/p94 (2015), Data Brief, 5, 366-367 .
[Ye 2018] Ye, Q.; Campbell, R.L.; Davies, P.L. Structures of human calpain-3 protease core with and without bound inhibitor reveal mechanisms of calpain activation (2018), J. Biol. Chem., 293, 4056-4070 .
[Michel 2016] Michel, L.Y.; Hoenderop, J.G.; Bindels, R.J. Calpain-3-mediated regulation of the Na+-Ca2+ exchanger isoform 3 (2016), Pflugers Arch., 468, 243-255 .